Pathway: iron-sulfur cluster biosynthesis
Organism: Stutzerimonas stutzeri (strain A1501) (Pseudomonas stutzeri)

Class: Cofactor biosynthesis

Member: Cysteine desulfurase IscS, gene iscS (PST_3042), UniProt A4VNY2, EC 2.8.1.7
  (sulfur carrier)-H + L-cysteine = (sulfur carrier)-SH + L-alanine [RHEA:43892]
  Cofactors: pyridoxal 5'-phosphate
  Location: Cytoplasm
  Function: Master enzyme that delivers sulfur to a number of partners involved in Fe-S cluster assembly, tRNA modification or cofactor biosynthesis. Catalyzes the removal of elemental sulfur atoms from cysteine to produce alanine. Functions as a sulfur delivery protein for Fe-S cluster synthesis onto IscU, an Fe-S scaffold assembly protein, as well as other S acceptor proteins.
  Evidence for the pathway: by sequence model
